Organism: Klebsiella pneumoniae subsp. pneumoniae (strain ATCC 700721 / MGH 78578)

Sub-pathway: D-glycerate from galactarate
Step 2 of 3: 5-keto-4-deoxy-D-glucarate aldolase, gene garL (KPN78578_35090), UniProt A6TEE9, EC 4.1.2.20
  5-dehydro-4-deoxy-D-glucarate = 2-hydroxy-3-oxopropanoate + pyruvate [RHEA:27726]
  2-dehydro-3-deoxy-D-glucarate = 2-hydroxy-3-oxopropanoate + pyruvate [RHEA:10268]
  Cofactors: Mg(2+)
  Evidence for the pathway: by sequence model

Pathway: galactarate degradation (carbohydrate acid metabolism) in Klebsiella pneumoniae subsp. pneumoniae (strain ATCC 700721 / MGH 78578).
